Coenzyme A biosynthesis in Alkalilimnicola ehrlichii (strain ATCC BAA-1101 / DSM 17681 / MLHE-1)

Class: Cofactor biosynthesis

Sub-pathway: CoA from (R)-pantothenate
Step 1 of 5: Type III pantothenate kinase, gene coaX (Mlg_0441), UniProt Q0ABJ2, EC 2.7.1.33
  (R)-pantothenate + ATP = (R)-4'-phosphopantothenate + ADP + H(+) [RHEA:16373]
  Cofactors: NH4(+), K(+)
  Location: Cytoplasm
  Evidence for the pathway: by sequence model
Step 4 of 5: Phosphopantetheine adenylyltransferase, gene coaD (Mlg_2655), UniProt Q0A592, EC 2.7.7.3
  (R)-4'-phosphopantetheine + ATP + H(+) = 3'-dephospho-CoA + diphosphate [RHEA:19801]
  Cofactors: Mg(2+)
  Location: Cytoplasm
  Function: Reversibly transfers an adenylyl group from ATP to 4'-phosphopantetheine, yielding dephospho-CoA (dPCoA) and pyrophosphate.
  Evidence for the pathway: by sequence model
